asparagine synthesis, lysine synthesis, methionine synthesis in Arabidopsis thaliana
Subsystem of OptFlux repository model Arabidopsis_core_model, a genome-scale metabolic model of Arabidopsis thaliana. It holds 1 reaction and 3 genes.

- ATP + H2O, water + Glutamine + Aspartate -> H+, proton + Diphosphate, Pyrophosphate + Adenosine 5-phosphate + Glutamate + Asparagine in the cytosol. Asn synthase (EC 6.3.5.4), encoded by ASN2 or ASN3 or ASN1.